Possible Homo sapiens genes, matched automatically to the figure's text: MTOR, BAD, MYC, ACLY

Caption: PI3K/Akt/mTOR pathways are involved in 1. Glycolysis; 2. Cell growth; 3. Cell cycle; 4. Cell survival.
Paper: Associations among Metabolism, Circadian Rhythm and Age-Associated Diseases. Yiwei Cao, et al. Aging Dis. 2017 May;8(3):314-333. PMC5440111, F2
Pathway figure: Enhanced anabolic PI3K/Akt pathway in a cancer cell
